IND regulon
Arabidopsis thaliana, ATRM (Arabidopsis Transcriptional Regulatory Map)

Regulator gene: AT4G00120, basic helix-loop-helix (bHLH) DNA-binding superfamily protein

Activated targets (2):
- ADPG1 (AT3G57510), Pectin lyase-like superfamily protein: PMID 19168715
- SPT (AT4G36930), basic helix-loop-helix (bHLH) DNA-binding superfamily protein: PMID 20176890

Repressed targets (1):
- cox2 (ATMG00160), cytochrome c oxidase subunit 2: PMID 11514566
